Caption: Role of DJ-1 in ferroptotic cells. In basal conditions, the intake of cystine is the driving force for GSH generation. During ferroptotic stress, DJ-1 level is a determining factor in the survival of the cells. In Erastin treated cells, the high levels of DJ-1 preserves the survival of cells by inducing the transsulfuration pathway. Conversely, low levels of DJ-1 inhibit the transsulfuration pathway, decrease the generation of GSH, and induce ferroptosis.
Paper: Moving beyond the Tip of the Iceberg: DJ-1 Implications in Cancer Metabolism. Erika Olivo, et al. Cells. 2022 May;11(9):1432. PMC9103122, F1
Pathway figure: Moving beyond the Tip of the Iceberg: DJ-1 Implications in Cancer Metabolism
